A compound

Reactions
  [SoxY protein]-S-sulfosulfanyl-L-cysteine + H2O <=> this compound + Sulfate (R12096, EC 3.1.6.20)
  this compound + Thiosulfate + 2 Ferricytochrome c <=> [SoxY protein]-S-(2-sulfodisulfanyl)-L-cysteine + 2 Ferrocytochrome c + 2 H+ (R12164, EC 2.8.5.2)

This compound is [SoxY protein]-S-sulfanyl-L-cysteine.
KEGG compound C21898
